Pathway figure: Model depicting the mechanism by which miR-137, Src, and MAPK signaling interact to regulate the response to ischemic stroke
Paper: miR-137 prevents inflammatory response, oxidative stress, neuronal injury and cognitive impairment via blockade of Src-mediated MAPK signaling pathway in ischemic stroke. Runhui Tian, et al. Aging (Albany NY). 2020 Jun 15;12(11):10873-10895. PMC7346022, Figure 15
Automatic matches of the figure's words to Homo sapiens gene names (unchecked): SRC, MAPK3, MAPK1, MAPK8, MAPK9, MAPK10, MAPK14, MAPK11, MAPK13, MAPK12, EIF2AK3

Caption: A model depicting the mechanism by which miR-137, Src, and MAPK signaling interact to regulate the response to ischemic stroke. miR-137 targets the Src gene resulting in the inactivation of the MAPK signaling pathway and reducing the inflammatory response and oxidative stress, thus alleviating ischemic stroke.
